TGFBR complex

Organism: Homo sapiens

Subunits
TGF-beta receptor type-1 (TGFBR1, UniProt P36897), EC 2.7.11.30. On ligand binding, forms a receptor complex consisting of two type II and two type I transmembrane serine/threonine kinases. Type II receptors phosphorylate and activate type I receptors which autophosphorylate, then bind and activate SMAD transcriptional regulators. Receptor for TGF-beta
TGF-beta receptor type-2 (TGFBR2, UniProt P37173), EC 2.7.11.30. On ligand binding, forms a receptor complex consisting of two type II and two type I transmembrane serine/threonine kinases. Type II receptors phosphorylate and activate type I receptors which autophosphorylate, then bind and activate SMAD transcriptional regulators. Receptor for TGF-beta
Transforming growth factor beta receptor type 3 (TGFBR3, UniProt Q03167). Binds to TGF-beta. Could be involved in capturing and retaining TGF-beta for presentation to the signaling receptors.